MNXR156502: Lipopolysaccharide with a very long O-antigenconsisting of 15 repeat unitsgroup O:38 export

Reaction: Periplasmic lipopolysaccharide group O:38 with a very long O antigen polysaccharide [side 1] = Periplasmic lipopolysaccharide group O:38 with a very long O antigen polysaccharide [side 2]
Mass and charge balanced. Transport between compartments.
Compounds:
- Periplasmic lipopolysaccharide group O:38 with a very long O antigen polysaccharide (MNXM1092116; biggM:LPS38_VL)

The same reaction in each source database:
- BiGG EX_LPS38_VL_e (Lipopolysaccharide with a very long O-antigenconsisting of 15 repeat unitsgroup O:38 export): Periplasmic lipopolysaccharide group O:38 with a very long O antigen polysaccharide [model boundary] = Periplasmic lipopolysaccharide group O:38 with a very long O antigen polysaccharide [extracellular]
- BiGG LPS38TVL (Lipopolysaccharide with very long O-antigen consisting of 100 repeat units group O:38 lpt translocase via ATP binding cassette): Periplasmic lipopolysaccharide group O:38 with a very long O antigen polysaccharide [extracellular] = Periplasmic lipopolysaccharide group O:38 with a very long O antigen polysaccharide [periplasm]
